AMP biosynthesis via salvage pathway in Halorhodospira halophila (strain DSM 244 / SL1) (Ectothiorhodospira halophila (strain DSM 244 / SL1))

Class: Purine metabolism

Sub-pathway: AMP from ADP
Step 1 of 1: Adenylate kinase, gene adk (Hhal_1784), UniProt A1WXY6, EC 2.7.4.3
  AMP + ATP = 2 ADP [RHEA:12973]
  Location: Cytoplasm
  Evidence for the pathway: by sequence model
